Pathway figure: The design, antitumor mechanism, and in vivo application of Ru1085
Paper: Construction of emissive ruthenium(II) metallacycle over 1000 nm wavelength for in vivo biomedical applications. Yuling Xu, et al. Nat Commun. 2022;13:2009. PMC9010459, F1

Caption: a The design, chemical structure, and properties of Ru1085, which is excited at 808 nm and emitted over 1000 nm with chemotherapeutic, photodynamic/photothermal properties. b The underlying antitumor mechanism illustrates the internalization of Ru1085 into A549 cells through endocytic pathway, and subsequently induces mitochondria-mediated apoptosis and arrested cell cycle at S and G2/M phase. c Ru1085 is utilized in NIR-II fluorescence imaging for guiding and monitoring chemo-phototherapy in tumor-bearing mice models.
